EC 4.2.3.156: hydroxysqualene synthase (BRENDA)
Reaction: presqualene diphosphate + H2O = hydroxysqualene + diphosphate
Class: Lyases > Carbon-oxygen lyases > Acting on phosphates
Synonyms: Acel_1693, hpnC, RPA3743, ZMO0869
MetaCyc pathways: hopanoid biosynthesis (bacteria)

Protein:
- Rhodopseudomonas palustris, Zymomonas mobilis [Pan 2016]
- Acel_1693 (A0LVK5); Acidothermus cellulolyticus, Acidothermus cellulolyticus ATCC 43068 [Pan 2016]
- hpnC (Q5NP67); Zymomonas mobilis, Zymomonas mobilis ZM4 [Pan 2015]
- hpnC (Q6N3F1); Rhodopseudomonas palustris, Rhodopseudomonas palustris ATCC BAA-98 [Pan 2015]

Natural substrates and products:
- presqualene diphosphate + H2O -> hydroxysqualene + diphosphate; Zymomonas mobilis, Rhodopseudomonas palustris, Rhodopseudomonas palustris ATCC BAA-98, Zymomonas mobilis ZM4 [Pan 2015]

Substrates and products:
- bacterial hydroxysqualene synthase produces the (S)-enantiomer of hydroxysqualene; Rhodopseudomonas palustris, Zymomonas mobilis, Acidothermus cellulolyticus, Acidothermus cellulolyticus ATCC 43068 [Pan 2016]
- no substrate: farnesyl diphosphate; Zymomonas mobilis, Rhodopseudomonas palustris, Rhodopseudomonas palustris ATCC BAA-98, Zymomonas mobilis ZM4 [Pan 2015]
- presqualene diphosphate + H2O -> (S)-hydroxysqualene + diphosphate; Rhodopseudomonas palustris, Zymomonas mobilis, Acidothermus cellulolyticus, Acidothermus cellulolyticus ATCC 43068 [Pan 2016]

Function:
- physiological function (the gene products of HpnC, HpnD, HpnE, and HpnF are responsible for conversion of farnesyl diphosphate to hopene or related pentacyclic metabolites. HpnD catalyzes formation of presqualene diphosphate from two molecules of farnesyl diphosphate. HpnC converts presqualene diphosphate to hydroxysqualene, and HpnE, a member of the amine oxidoreductase family, reduces hydroxysqualene to squalene); Rhodopseudomonas palustris [Pan 2015]

Cloning:
- expression in Escherichia coli; Zymomonas mobilis, Rhodopseudomonas palustris [Pan 2015]

Names used:
- Acel_1693; Acidothermus cellulolyticus [Pan 2016]
- hpnC; Zymomonas mobilis, Rhodopseudomonas palustris [Pan 2015]
- RPA3743; Rhodopseudomonas palustris [Pan 2015]
- ZMO0869; Zymomonas mobilis [Pan 2015]

References:
[Pan 2015] Pan, J.J.; Solbiati, J.O.; Ramamoorthy, G.; Hillerich, B.S.; Seidel, R.D.; Cronan, J.E.; Almo, S.C.; Poulter, C.D. Biosynthesis of squalene from farnesyl diphosphate in bacteria: three steps catalyzed by three enzymes (2015), ACS Cent. Sci., 1, 77-82.
[Pan 2016] Pan, J.J.; Ramamoorthy, G.; Poulter, C.D. Absolute configuration of hydroxysqualene. An intermediate in bacterial hopanoid biosynthesis (2016), Org. Lett., 18, 512-515.